Silver
Chlorocebus aethiops, Comparative Toxicogenomics Database, MeSH D012834

Effects on cell and tissue processes:
- Silver results in decreased positive regulation of viral transcription, in Vero Cells (PMID 26290219)
